N(7)-methylguanine-tRNA biosynthesis in Bdellovibrio bacteriovorus (strain ATCC 15356 / DSM 50701 / NCIMB 9529 / HD100)

Class: tRNA modification

Member: tRNA (guanine-N(7)-)-methyltransferase, gene trmB (Bd0370), UniProt Q6MQU0, EC 2.1.1.33
  guanosine(46) in tRNA + S-adenosyl-L-methionine = N(7)-methylguanosine(46) in tRNA + S-adenosyl-L-homocysteine [RHEA:42708]
  Evidence for the pathway: by sequence model
